Characterised fungal biosynthetic genes: (-)-sandaracopimaradiene (FunBGCs)

Organism: Apiospora sacchari MPU169

Genes, in cluster order
- AsCPS (BFD45309.1): terpene synthase AsCPS

References: PMID 38590534